MNXR154450: 1-5,8,11,14,17-Eicosapentaenoyl-sn-glycerol-3-phosphate O-acyltransferase (16:1(9Z)) (ACP Substrate)

Reaction: 1-(5Z,8Z,11Z,14Z,17Z)-Eicosapentaenoyl-sn-glycerol-3-phosphate (MNXM1091660) + Cis-hexadec-9-enoyl-[acyl-carrier protein] (n-C16:1) (MNXM89949) = 1-5,8,11,14,17-eicosapentaenoyl-2-9-hexadecenoyl-sn-glycerol-3-phosphate (MNXM1093574) + acyl carrier protein
Not balanced or not checked.
Compounds:
- 1-(5Z,8Z,11Z,14Z,17Z)-Eicosapentaenoyl-sn-glycerol-3-phosphate (MNXM1091660; biggM:1eicos58111417eg3p)
- Cis-hexadec-9-enoyl-[acyl-carrier protein] (n-C16:1) (MNXM89949; biggM:hdeACP), C27H49N2O8PS*, charge -1, SMILES [*]OP(=O)([O-])OCC(C)(C)C(O)C(=O)NCCC(=O)NCCSC(=O)CCCCCCCC=CCCCCCC
- 1-5,8,11,14,17-eicosapentaenoyl-2-9-hexadecenoyl-sn-glycerol-3-phosphate (MNXM1093574; biggM:pa205n31619Z)
- acyl carrier protein (named as in the source reaction)

The same reaction in each source database:
- BiGG AGPATACP_EPA_HDE_h (1-5,8,11,14,17-Eicosapentaenoyl-sn-glycerol-3-phosphate O-acyltransferase (16:1(9Z)) (ACP Substrate)): Acyl carrier protein + 1-5,8,11,14,17-eicosapentaenoyl-2-9-hexadecenoyl-sn-glycerol-3-phosphate = Cis-hexadec-9-enoyl-[acyl-carrier protein] (n-C16:1) + 1-(5Z,8Z,11Z,14Z,17Z)-Eicosapentaenoyl-sn-glycerol-3-phosphate
